Regulator: CHCHD3 (coiled-coil-helix-coiled-coil-helix domain containing 3)
Species: Homo sapiens
Database: CollecTRI2
Regulator class: DNA-binding transcription factor
Content: signed links from curated resources and from text mining of abstracts (ExTRI2); counts in brackets are statements of an increase or a decrease

Activated targets (1):
- OPA1 (OPA1 mitochondrial dynamin like GTPase): ExTRI2; PMID 21081504
